MYH9: pathway-derived functional interactions
Reactome functional interaction network. Organism: Homo sapiens.

MYH9 acts on [activation, same complex] MYO1C.
MYH9 acts on [activation, same reaction] CALM3.
MYH9 acts on [activation] EXOC1, EXOC2, EXOC3, EXOC4, EXOC5, EXOC6, EXOC7, EXOC8, RALA.
MYH9 is acted on by [activation] OTOG, OTOGL, STRC.
MYH9 is acted on by [catalysis, same reaction] RAC1.
MYH9 is acted on by [catalysis] CIT, MYLK, PAK2, RHOA, RHOB, RHOC, ROCK1, ROCK2.
MYH9 is acted on by [expression control] USF1, USF2.
MYH9 is functionally linked, without direction, to [catalysis, inhibition] PPP1CB, PPP1R12A, PPP1R12B.
MYH9 is functionally linked, without direction, to [same complex, shared input] ACTA1, ACTA2, ACTB, ACTBL2, ACTC1, ACTG1, ACTG2, ACTR1A, ACTR1B, CD163.
MYH9 is functionally linked, without direction, to [same complex] CAPZA1, CAPZA2, CAPZB, CASK, CDH23, CIB2, CLIC5, EPB41L1, EPB41L3, EPS8, EPS8L2, ESPN, ESPNL, EZR, FSCN2, GRXCR1, GRXCR2, GSN, LHFPL5, MPP1, MSN, MYL12B, MYL6, MYL9, MYO15A, MYO3A, MYO3B, MYO7A, PCDH15, PJVK, PLS1, RDX, RIPOR2, SPTAN1, SPTBN1, TMC1, TMC2, TMIE, TPRN, TRIOBP, TWF1, TWF2, USH1C, USH1G, WHRN, XIRP2.
MYH9 is functionally linked, without direction, to [same reaction] C2CD5, MYO5A, RAB10, RAB11A, RAB13, RAB14, RAB8A, RHOQ.
MYH9 is inhibited by (-) [inhibition] PAK1.